Organism: Arabidopsis thaliana
Source: AraCyc PMN 17

Reaction steps:
1. D-erythrose 4-phosphate + H2O => D-erythrose + phosphate (EC 3.1.3)
   no enzyme is linked to this step in the database
2. D-erythrose + NAD(P)H + H+ <=> erythritol + NAD(P)+ (EC 1.1.1.2)
   no enzyme is linked to this step in the database

This is the pathway erythritol biosynthesis II

Identifier: PWY-8373
Pathway class: Erythritol Biosynthesis
Linked pathways: D-erythrose 4-phosphate -> pentose phosphate pathway
References: PMID 28954540, 32095676, 20529366, 19169680, 12200310, 28693571, 28484010, 31511322

Summary:
Supporting evidence for this pathway in Arabidopsis thaliana col: This pathway is on the list of Accept-If-Predicted Pathways (AIPP) generated for the COMET project, which includes pathways that are present widely throughout the plant kingdom. The AIPP list contains pathways that are automatically accepted if they are predicted for any plant species database. However, AIPP pathways are not automatically imported into databases if they are not predicted by the Pathologic program. Summary from MetaCyc: General Background Erythritol is produced by microorganisms as an osmoprotectant, and occurs naturally in small quantities in mushrooms, fruits such as pears, grapes, and watermelons, and in fermented foods. Erythritol is a four-carbon polyol that is used a natural sweetener in the food and pharmaceutical industries. It exhibits about 70% of the relative sweetness of sucrose, and was approved as low calorie sweetener by the FDA in 2001. The majority of erythritol (ca. 90%) is not metabolized in the human body and is excreted into urine within 48 h after oral intake, resulting in an extremely low energy value (0.2 - 0.4 kcal/g) [PMID 28954540]. Erythritol is produced on an industrial scale through the fermentation of sugars by some yeasts, such as Moniliella sp., [PMID 28954540]. As of 2018, the world production of erythritol was about 60000 ton/year [PMID 32095676]. About This Pathway Yeast produce erythritol as an osmoprotectant. Erythritol is biosynthesized from D-erythrose 4-phosphate, derived from the pentose phosphate pathway. The pathway consists of the dephosphorylation of D-erythrose 4-phosphate to D-erythrose followeed by reduction to erythritol at the expense of NAD(P)H [PMID 20529366]. The pathway is used commercially for the production of erythritol. The isolation of Moniliella megachiliensis in 1988 (then called Aureobasidium sp. SN-124A), followed by the development of a mutant with enhanced production lead to the industrial production of erythritol in Japan in 1990. In contrast to ethanol, erythritol hardly suppresses the growth of yeasts, and a high concentration of erythritol (>200 g/L) can be obtained in a batch fermenter [PMID 19169680]. Erythrose reductase has been identified and described in a few erythritol-producing yeasts including: Torula sp. [PMID 12200310], Moniliella megachiliensis [PMID 23294575], Entelexis paramagnoliae [PMID 12839736, 20529366], and Yarrowia lipolytica [PMID 28693571]. Using stable isotope tracing it has been shown that human erythrocytes are capable of erythritol synthesis from glucose via the pentose phosphate pathway [PMID 28484010]. Both the mammalian alcohol dehydrogenase 1 (ADH1) and sorbitol dehydrogenase (SORD) reduce D-erythrose to erythritol using NADPH [PMID 31511322].
